# Ags3-Lkb1-Gnai3 complex
Organism: Rattus norvegicus
Source: CORUM 5.0

Subunits:
Gnai3
Gpsm1
Stk11